Enzyme: exoribonuclease II
EC 3.1.13.1
Class: Hydrolases > Acting on ester bonds > Exoribonucleases producing 5'-phosphomonoesters
Also called: ribonuclease II; ribonuclease Q; BN ribonuclease; Escherichia coli exo-RNase II; RNase II; exoribonuclease (misleading); 5'-exoribonuclease (misleading)

[Reaction]
Exonucleolytic cleavage in the 3'- to 5'-direction to yield nucleoside 5'-phosphates

[Comment]
Preference for single-stranded RNA. The enzyme processes 3'-terminal extra-nucleotides of monomeric tRNA precursors, following the action of EC 3.1.26.5 ribonuclease P.

[Orthologs]
3'-5' exoribonuclease HELZ2 (HELZ2, K25165): human HELZ2
exoribonuclease II (rnb, K01147): Arabidopsis EMB2730; E. coli rnb
exoribonuclease II, mitochondrial (DSS1, MSU1, K19782): budding yeast DSS1
interferon-stimulated gene 20 kDa protein (ISG20, K12579): human ISG20
ribonuclease R (rnr, vacB, K12573): E. coli rnr

[History]
EC 3.1.13.1 created 1972 as EC 3.1.4.20, transferred 1978 to EC 3.1.13.1

[References]
Nossal NG and Singer MF. The processive degradation of individual polyribonucleotide chains. I. Escherichia coli ribonuclease II. J Biol Chem 243:913-22 (1968) PMID:4867942
Schmidt FJ and McClain WH. An Escherichia coli ribonuclease which removes an extra nucleotide from a biosynthetic intermediate of bacteriophage T4 proline transfer RNA. Nucleic Acids Res 5:4129-39 (1978) PMID:364422
Shimura Y et al. Specific ribonucleases involved in processing of tRNA precursors of Escherichia coli. Partial purification and some properties. Eur J Biochem 86:267-81 (1978) PMID:350582
Sporn MB et al. Studies on nuclear exoribonucleases. 3. Isolation and properties of the enzyme from normal and malignant tissues of the mouse. Biochemistry 8:1698-706 (1969) PMID:5805304
